EC 3.5.3.17: Guanidinopropionase (BRENDA)
Reaction: 3-Guanidinopropanoate + H2O = beta-Alanine + Urea
Class: Hydrolases > Acting on carbon-nitrogen bonds, other than peptide bonds > In linear amidines
Synonyms: GPase, GPH, guanidinopropionase, GpuA
BRENDA pathways: arginine metabolism
KEGG pathways: Arginine and proline metabolism
MetaCyc pathways: L-arginine degradation IX (arginine:pyruvate transaminase pathway); L-arginine degradation VIII (arginine oxidase pathway); L-arginine degradation X (arginine monooxygenase pathway); L-arginine degradation XII

Yorifuji, T.; Sugai, I.; Matsumoto, H.; Tabuchi, A. Characterization of 3-guanidinopropionate amidinohydrolase from Pseudomonas aeruginosa and a comparative study with 4-guanidinobutyrate amidinohydrolase from another Pseudomonas (1982), Agric. Biol. Chem., 46, 1361-1367.
Organisms: Pseudomonas aeruginosa, Pseudomonas aeruginosa PAO 1
Protein: ATCC 15692 [Pseudomonas aeruginosa]
Substrates and products: 3-Guanidinopropanoate + H2O -> beta-Alanine + urea [Pseudomonas aeruginosa, Pseudomonas aeruginosa PAO 1]; 4-Guanidinobutyrate + H2O -> 4-Aminobutyrate + urea (3% of the activity with 3-guanidinopropanoate) [Pseudomonas aeruginosa, Pseudomonas aeruginosa PAO 1]; Taurocyamine + H2O -> ? (11% of the activity with 3-guanidinopropanoate) [Pseudomonas aeruginosa, Pseudomonas aeruginosa PAO 1]
Metals and ions: Mn2+ (purified native enzyme is fully active without added divalent metal, most potent activator of EDTA-treated enzyme) [Pseudomonas aeruginosa]
Inhibitors (-): 4-aminobutyrate [Pseudomonas aeruginosa]; EDTA (reactivation by Mn2+) [Pseudomonas aeruginosa]; n-Butyrate [Pseudomonas aeruginosa]; PCMB (reactivation by 2-mercaptoethanol) [Pseudomonas aeruginosa]; propionate [Pseudomonas aeruginosa]
KM: 45 mM for 3-guanidinopropionate [Pseudomonas aeruginosa]
Subunits: x * 36000, Pseudomonas aeruginosa, SDS-PAGE [Pseudomonas aeruginosa]
Molecular weight: 36000 Da (x * 36000, Pseudomonas aeruginosa, SDS-PAGE) [Pseudomonas aeruginosa]; 195000-215000 Da (Pseudomonas aeruginosa, gel filtration of crystalline enzyme, disc gel electrophoresis) [Pseudomonas aeruginosa]
pH optimum: 9 [Pseudomonas aeruginosa]
pH range: 8-9.5 (30% of activity maximum at pH 8.0 and 9.5) [Pseudomonas aeruginosa]
Storage: -20°C, 10 mM Tris-chloride buffer, pH 8.0, 0.05 mM MnCl2, 25% glycerol, partially purified enzyme is stable for up to 5 months [Pseudomonas aeruginosa]

Yorifuji, T.; Sugai, I. 3-Guanidinopropionate amidinohydrolase and 4-guanidinobutyrate amidinohydrolase of Pseudomonas aeruginosa strain PAO1 (1978), Agric. Biol. Chem., 42, 1789-1790.
Organisms: Pseudomonas aeruginosa, Pseudomonas aeruginosa PAO 1, Pseudomonas aeruginosa PAO1(ATTC 15692)
Protein: ATCC 15692 [Pseudomonas aeruginosa]
Substrates and products: 3-Guanidinopropanoate + H2O -> beta-Alanine + urea (highly specific for) [Pseudomonas aeruginosa, Pseudomonas aeruginosa PAO1(ATTC 15692), Pseudomonas aeruginosa PAO 1]

Yorifuji, T.; Kobayashi, T.; Tabuchi, A.; Shiritani, Y.; Yonaha, K. Distribution of amidinohydrolases among Pseudomonas and comparative studies of some purified enzymes by one-dimensional peptide mapping (1983), Agric. Biol. Chem., 47, 2825-2830.
Organisms: Pseudomonas aeruginosa, Pseudomonas aeruginosa PAO 1
Protein: ATCC 10145 [Pseudomonas aeruginosa]

Yorifuji, T.; Sawada, K.; Tokuda, C. Taurocyamine-utilizing mutant of Pseudomonas aeruginosa with altered induction of 3-guanidinopropionate amidinohydrolase (1986), Agric. Biol. Chem., 50, 3077-3082.
Organisms: Pseudomonas aeruginosa
Protein: strain PAO 1 (wild-type and mutant strain M-6, capable of utilizing taurocyamine as nitrogen source, with altered induction of the enzyme)
Purification: mutant strain M-6, capable of utilizing taurocyamine as nitrogen source

Nakada, Y.; Itoh, Y. Pseudomonas aeruginosa PAO1 genes for 3-guanidinopropionate and 4-guanidinobutyrate utilization may be derived from a common ancestor (2005), Microbiology, 151, 4055-4062.
Organisms: Pseudomonas aeruginosa
Protein: PAO1
Substrates and products: 3-guanidinopropionate + H2O -> beta-alanine + urea (pH 9.0)
Names used: guanidinopropionase

Lee, S.J.; Kim, d.o..J.; Kim, H.S.; Lee, B.I.; Yoon, H.J.; Yoon, J.Y.; Kim, K.H.; Jang, J.Y.; Im, H.N.; An, D.R.; Song, J.S.; Kim, H.J.; Suh, S.W. Crystal structures of Pseudomonas aeruginosa guanidinobutyrase and guanidinopropionase, members of the ureohydrolase superfamily (2011), J. Struct. Biol., 175, 329-338.
Organisms: Pseudomonas aeruginosa
Protein: gpuA (Q9I6K2)
Substrates and products: 3-guanidinopropionate + H2O -> beta-alanine + urea; 4-Guanidinobutyrate + H2O -> 4-Aminobutyrate + urea
KM: 12.8 mM for 3-guanidinopropionate (pH 7.9, 30°C, wild-type unmethylated GpuA); 37.3 mM for 4-Guanidinobutyrate (pH 7.9, 30°C, wild-type unmethylated GpuA); 108 mM for 3-guanidinopropionate (pH 7.9, 30°C, mutant Y157M unmethylated GpuA); 285 mM for 4-Guanidinobutyrate (pH 7.9, 30°C, mutant Y157M unmethylated GpuA)
kcat: 2-8 s-1 for 4-Guanidinobutyrate (pH 7.9, 30°C, mutant Y157M unmethylated GpuA); 48.8 s-1 for 3-guanidinopropionate (pH 7.9, 30°C, mutant Y157M unmethylated GpuA); 57.6 s-1 for 4-Guanidinobutyrate (pH 7.9, 30°C, wild-type unmethylated GpuA); 106 s-1 for 3-guanidinopropionate (pH 7.9, 30°C, wild-type unmethylated GpuA)
kcat/KM: 1.54 mM-1 s-1 for 4-Guanidinobutyrate (pH 7.9, 30°C, wild-type unmethylated GpuA); 8.28 mM-1 s-1 for 3-guanidinopropionate (pH 7.9, 30°C, wild-type unmethylated GpuA)
Variants: Y157M (Km for substrates 3-guanidinopropionate or 4-guanidinobutyrate significantly increased compared to wild-type, kcat for substrates 3-guanidinopropionate or 4-guanidinobutyrate significantly decreased)
pH optimum: 7.9 (assay at)
Temperature optimum: 30 °C (assay at)
Crystal structure: crystal structures are determined of Mn2+-bound GpuA (methylated), and 1,6-diaminohexane-bound GpuA (unmethylated)
Cloning: expressed in Escherichia coli
Names used: GpuA; guanidinopropionase